MST1R: pathway-derived functional interactions
Reactome functional interaction network. Organism: Homo sapiens.

- MST1R acts on [activation] ICAM1, ITGAM, ITGB2.
- MST1R is acted on by [activation] AKT1.
- MST1R is functionally linked, without direction, to [same complex, shared input] MST1, SFN, YWHAB, YWHAE, YWHAG, YWHAH, YWHAQ, YWHAZ.